Organism: Thermotoga maritima (strain ATCC 43589 / DSM 3109 / JCM 10099 / NBRC 100826 / MSB8)

Sub-pathway: L-tryptophan from chorismate
Step 1 of 5: Anthranilate synthase component 1, gene trpE (TM_0142), UniProt Q08653, EC 4.1.3.27
  chorismate + L-glutamine = anthranilate + pyruvate + L-glutamate + H(+) [RHEA:21732]
  Cofactors: Mg(2+)
  Regulation: Feedback inhibited by tryptophan.
Step 1 of 5: Bifunctional protein TrpGD, gene trpGD (TM_0141), UniProt Q08654, EC 4.1.3.27, 2.4.2.18
  chorismate + L-glutamine = anthranilate + pyruvate + L-glutamate + H(+) [RHEA:21732]
  N-(5-phospho-beta-D-ribosyl)anthranilate + diphosphate = 5-phospho-alpha-D-ribose 1-diphosphate + anthranilate [RHEA:11768]
Step 2 of 5: Bifunctional protein TrpGD, gene trpGD (TM_0141), UniProt Q08654, EC 4.1.3.27, 2.4.2.18
  chorismate + L-glutamine = anthranilate + pyruvate + L-glutamate + H(+) [RHEA:21732]
  N-(5-phospho-beta-D-ribosyl)anthranilate + diphosphate = 5-phospho-alpha-D-ribose 1-diphosphate + anthranilate [RHEA:11768]
Step 3 of 5: N-(5'-phosphoribosyl)anthranilate isomerase, gene trpF (TM_0139), UniProt Q56320, EC 5.3.1.24
  N-(5-phospho-beta-D-ribosyl)anthranilate = 1-(2-carboxyphenylamino)-1-deoxy-D-ribulose 5-phosphate [RHEA:21540]
Step 4 of 5: Indole-3-glycerol phosphate synthase, gene trpC (TM_0140), UniProt Q56319, EC 4.1.1.48
  1-(2-carboxyphenylamino)-1-deoxy-D-ribulose 5-phosphate + H(+) = (1S,2R)-1-C-(indol-3-yl)glycerol 3-phosphate + CO2 + H2O [RHEA:23476]
Step 5 of 5: Tryptophan synthase alpha chain, gene trpA (TM_0137), UniProt P50908, EC 4.2.1.20
  (1S,2R)-1-C-(indol-3-yl)glycerol 3-phosphate + L-serine = D-glyceraldehyde 3-phosphate + L-tryptophan + H2O [RHEA:10532]
  Evidence for the pathway: by sequence model
Step 5 of 5: Tryptophan synthase beta chain 1, gene trpB1 (TM_0138), UniProt P50909, EC 4.2.1.20
  (1S,2R)-1-C-(indol-3-yl)glycerol 3-phosphate + L-serine = D-glyceraldehyde 3-phosphate + L-tryptophan + H2O [RHEA:10532]
  Cofactors: pyridoxal 5'-phosphate
Step 5 of 5: Tryptophan synthase beta chain 2, gene trpB2 (TM_0539), UniProt Q9WZ09, EC 4.2.1.20
  (1S,2R)-1-C-(indol-3-yl)glycerol 3-phosphate + L-serine = D-glyceraldehyde 3-phosphate + L-tryptophan + H2O [RHEA:10532]
  Cofactors: pyridoxal 5'-phosphate

Pathway: L-tryptophan biosynthesis (amino-acid biosynthesis) in Thermotoga maritima (strain ATCC 43589 / DSM 3109 / JCM 10099 / NBRC 100826 / MSB8).
